3,22-Dioxochol-4-en-24-oyl-CoA
KEGG compound C23016

[Properties]
* Formula: C45H68N7O19P3S
* Exact mass: 1135.3504
* Mol weight: 1136.04

[Reactions]
* (22S)-Hydroxy-3-oxochol-4-en-24-oyl-CoA + NAD+ <=> 3,22-Dioxochol-4-en-24-oyl-CoA + NADH + H+ (R13470, EC 1.1.1.-)
* 3,22-Dioxochol-4-en-24-oyl-CoA + CoA <=> 3-Oxopregnene-20-carboxyl-CoA + Acetyl-CoA (R13471, EC 2.3.1.16)

[Pathways]
* Steroid degradation (map00984)
* Microbial metabolism in diverse environments (map01120)

[Cross-references]
* PubChem: 507530375
